# Leukemia
Organism: Homo sapiens
Source: UniProt tissue, tissue

Members (6):
1. BAG1, BRI3BP, CCAR1, LETMD1, NENF, XRRA1